Krüppel-like factor 6 splice variant 1 in the development, diagnosis, and possible treatment strategies for non-small cell lung cancer
Roles of Krüppel-like factor 6 splice variant 1 in the development, diagnosis, and possible treatment strategies for non-small cell lung cancer. Kang Hu, et al. Am J Cancer Res. 2022;12(10):4468-4482. PMC9641401, F5

Roles of KLF6-SV1 in NSCLC progression. High expression of KLF6-SV1 promotes cell proliferation via the canonical PI3K/Akt signaling pathway in NSCLC cell lines. KLF6-SV1 can maintain the survival of lung cancer cells by regulating related apoptosis signaling pathways, thereby indirectly promoting cell proliferation. KLF6-SV1 alters the expression levels of EMT-related genes and results in marked cancer cell dissemination.

Automatic matches of the figure's words to Homo sapiens gene names (unchecked): KLF6, TWIST1, CCL24, BAX, CDH1, CDH2
